Target: NARF
Organism: Homo sapiens
Identifier: Q9UHQ1
Protein name: Nuclear prelamin A recognition factor

Regulation collected from pathway and interaction resources:
- ATM (Serine-protein kinase ATM) acts on NARF [SPIKE; PMID 17525332]
- AR (Androgen receptor) regulates transcription of NARF [HTRIdb; PMID 20610535]
- Binding partners, no direction known: LMNA [HPRD, Lit-BM-17; PMID 10514485]

Intercellular roles and location: intracellular